Salicylate and gentisate catabolism

Functional roles, each with the reactions it catalyses.

Salicylate hydroxylase (EC 1.14.13.1)
  NADH + O2 + 2 H+ + SALC => H2O + NAD + CO2 + Catechol (rxn00589)
  NADH + O2 + 2 H+ + 1-Hydroxy-2-naphthoate => H2O + NAD + CO2 + 1,2-Naphthalenediol (rxn03906)
  NADH + O2 + 2 H+ + 3-Methylsalicylate => H2O + NAD + CO2 + 3-Methylcatechol (rxn04724)
  NADH + O2 + 2 H+ + 4-Hydroxymethylsalicylate => H2O + NAD + CO2 + 4-Hydroxymethylcatechol (rxn04745)
  NADH + O2 + 2 H+ + m-Cresotic acid => H2O + NAD + CO2 + 4-Methylcatechol (rxn04748)

Class: Metabolism of Aromatic Compounds